Automatic matches of the figure's words to Homo sapiens gene names (unchecked): MIR384, PTN, ALK, CTNNB1, GSK3B, APC

Caption: Schematic diagram showing that luteolin modulates the chemoresistance of osteosarcoma through inhibiting the PTN-guided ALK//β-catenin/MDR1 signaling pathway by upregulating miR-384.
Paper: Luteolin attenuates the chemoresistance of osteosarcoma through inhibiting the PTN/β-catenin/MDR1 signaling axis by upregulating miR-384. Tao Qin, et al. J Bone Oncol. 2022 Jun;34:100429. PMC9048097, F9
Pathway figure: Luteolin attenuates the chemoresistance of osteosarcoma through inhibiting the PTN/Beta-catenin/MDR1 signaling axis by upregulating miR-384
